Proposed PSY synthesis pathway and suggested enzymes involved in PSY processing
The PSY Peptide Family—Expression, Modification and Physiological Implications. Amalie Scheel Tost, et al. Genes (Basel). 2021 Feb;12(2):218. PMC7913133, F1

Proposed PSY synthesis pathway and suggested enzymes involved in PSY processing. PSY genes are expressed in the nucleus as prepropeptides carrying a secretion signal peptide. The secretion signal is cleaved upon arrival in the endoplasmic reticulum (ER), revealing the propeptide. The propeptide is received in the cis-Golgi where it undergoes post-translational modifications to become a precursor peptide. Prolyl-4-hydroxylases (P4H) catalyze hydroxylation of proline. Hydroxyproline O-Arabinosyltransferases (HPAT) catalyze the attachment of a L-Arabinose unit to one of the two hydroxyl groups. Reduced Residual Arabinose (RRA) and Xyloglucanase113 (XEG113) are proposed to attach the second and third arabinose unit, respectively. Tyrosylprotein sulfotransferase (TPST) catalyzes the sulfation of the tyrosine residue. Before reaching the Trans-Golgi network, the precursor peptide is proteolytically processed to release the mature peptide. Subtilases (SBTs) and in particular SBT3.8 and SBT6.1 are suggested to be involved in PSY processing. The mature peptide is transported from the trans-Golgi to the cell membrane in vesicles, where it fuses with the membrane to secrete the mature peptide to the apoplast.
